Adrenomedullin 2-CALCRL-RAMP1 complex
Homo sapiens, CORUM

The cardioprotective vasodilator peptide adrenomedullin 2/intermedin (AM2/IMD) and the related adrenomedullin (AM) and calcitonin gene-related peptide (CGRP) signal through three heterodimeric receptors comprising the calcitonin receptor-like class B G protein-coupled receptor (CLR) and a variable receptor activity-modifying protein (RAMP1, -2, or -3) that determines ligand selectivity. AM2/IMD binds the three purified RAMP-CLR extracellular domain (ECD) complexes with a selectivity profile that is distinct from those of CGRP and AM. AM2/IMD bound all three ECD complexes but preferred the CGRP and AM2 receptor complexes (PMID: 30139742). ADM2 is post-translationally cleaved into two chains, adrenomedullin 2 and intermedin-short, the ADM2-derived peptide in this complex is adrenomedullin 2.

Synonyms: AM2-CLR-RAMP1 complex
Functions: G protein-coupled receptor signaling pathway; vasodilation; adrenomedullin receptor signaling pathway
Disease: AM2/IMD is widely expressed, and its actions include hypothalamic-pituitary-adrenal axis activation; protective effects in hypertension, heart attack, heart failure, and ischemia reperfusion injury; and promotion of adipocyte browning and reduction of insulin resistance and obesity (PMID: 30139742).
Cell line: in vitro
Purification: fluorescence polarization spectroscopy; x-ray crystallography
Reference: PMID 30139742

Subunits (3):
- ADM2 (adrenomedullin 2): Protein ADM2
- CALCRL (calcitonin receptor like receptor): Calcitonin gene-related peptide type 1 receptor
- RAMP1 (receptor activity modifying protein 1): Receptor activity-modifying protein 1
